Curated chemical-gene interactions, Comparative Toxicogenomics Database
Organism: Homo sapiens

The compound results in decreased secretion of protein:
- CCL2, IL13 (PMID 17696452)

Interactions in context:
- the compound promotes the reaction [C5 protein modified form results in increased abundance of Superoxides] (PMID 10947063)
- the compound inhibits the reaction [9-(2-hydroxy-3-nonyl)adenine results in increased secretion of CCL2 protein] (PMID 17696452)
- the compound inhibits the reaction [9-(2-hydroxy-3-nonyl)adenine results in increased secretion of IL13 protein] (PMID 17696452)

Effects on cell and tissue processes:
- the compound inhibits the reaction [2-(4-(2-carboxyethyl)phenethylamino)-5'-N-ethylcarboxamidoadenosine results in decreased apoptotic process], in Neutrophils (PMID 10770286)
- the compound results in increased apoptotic process, in Neutrophils (PMID 10770286)
- the compound results in decreased leukocyte chemotaxis, in Neutrophils (PMID 10947063)

Compound: 8-(4-sulfophenyl)theophylline (MeSH C031433)
